MNXR186468: reaction in the MetaNetX namespace

Reaction: FeS-Proteins-Oxidized (MNXM1101090) + Red-FADH2-Flavoproteins (MNXM1105764) = Ox-FAD-Flavoproteins (MNXM1105938) + a reduced iron-sulfur protein (MNXM5752)
Not balanced or not checked.

The same reaction in each source database:
- ModelSEED rxn45730: Red-FADH2-Flavoproteins + FeS-Proteins-Oxidized = 2 H+ + FeS-Proteins-Reduced + Ox-FAD-Flavoproteins
